Pathway figure: Hypothetical schema of the protective role of MIN in TBEV-infected Vero cells
Paper: Minocycline Inhibits Tick-Borne Encephalitis Virus and Protects Infected Cells via Multiple Pathways. Mengtao Cao, et al. Viruses. 2024 Jul;16(7). PMC11281541, F10
Text mining of the figure suggests these Homo sapiens genes: SNAP25, EGFR, RYR2, SYT11

Caption: A hypothetical schema of the protective role of MIN in TBEV-infected Vero cells. (A) MIN directly reduces the intracellular TBEV levels. (B) MIN regulates the calcium receptors and calcium channel, calmodulin, and inhibits TBEV replication. (C) MIN inhibits the expression of the MAPK-ERK signaling pathway by up-regulating FGF2 and down-regulating PDGF expression. (D) MIN alleviates the inflammatory response by reducing IL-6 and SYT11 expression
